Caption: Working hypothesis of central carbon metabolic pathways in SL (A) and ALT301 (B) and prevention mechanisms of ROS production in mitochondria in ALT301. Under normal growth condition, compared with SL (A), ALT301 (B) exhibits the downregulation of the NIA2 gene and the upregulation of the RAP2.3-like gene. Here, we assume that the lower NO level due to the downregulation of the NIA2 gene and resultant lower activity of NR stabilizes ERFVIIs including the RAP2.3-like protein. Then, the stabilized ERFVIIs activate a wide range of genes including hypoxia-responsive genes such as SUSY, LDH and PDHK, which leads to the enhancement of the SUSY pathway, the enhancement of lactate fermentation and the inhibition of PDH activity leading to the limitation of pyruvate entry into the TCA cycle, even under normoxia. On the other hand, NO is known to inhibit the oxygen consumption by COX and to activate AOX expression. These NO effects should be observed more extensively in SL, and it is likely that the imbalance between the electron supply from the TCA cycle and the electron consumption by COX on the electron transport chain enhances ROS production. Under this condition, in ALT301, the enhancement of aerobic fermentation reduces the electron supply form the TCA cycle, while lower NO level activate COX activity and reduce AOX activity. Thus, compared with SL, ALT301 seems to have a higher respiration rate and higher capacity to produce ATP with less generation of ROS. The events enhanced in either cell line (metabolism, gene expression, enzyme activity) are highlighted with a white background. The processes of activation and inhibition are indicated with an arrow and a line with a bar (⊥), respectively. The NO-mediated processes are indicated by blue lines.
Paper: Physiological Role of Aerobic Fermentation Constitutively Expressed in an Aluminum-Tolerant Cell Line of Tobacco (Nicotiana tabacum). Yoshiyuki Tsuchiya, et al. Plant Cell Physiol. 2021 Sep;62(9):1460-1477. PMC8981456, F12
Pathway figure: Physiological Role of Aerobic Fermentation Constitutively Expressed in an Aluminum-Tolerant Cell Line of Tobacco (Nicotiana tabacum)
